EG-018
Homo sapiens, Comparative Toxicogenomics Database, MeSH C000712595

EG-018 affects the expression of mRNA:
- CNR2 (PMID 32733202)

EG-018 results in increased expression of protein:
- GFAP (PMID 32733202)

Effects on cell and tissue processes:
- EG-018 affects the reaction [[Histamine results in increased calcium channel activity] which results in increased abundance of Calcium], in Pluripotent Stem Cells, Cells, Cultured, Neurons, Cytosol (PMID 32733202)
- EG-018 affects the reaction [[Potassium Chloride results in increased calcium channel activity] which results in increased abundance of Calcium], in Pluripotent Stem Cells, Cells, Cultured, Neurons, Cytosol (PMID 32733202)
- EG-018 inhibits the reaction [[Potassium Chloride results in increased calcium channel activity] which results in increased uptake of Calcium], in Pluripotent Stem Cells, Cells, Cultured, Neurons (PMID 32733202)
- EG-018 results in increased glial cell differentiation, in Pluripotent Stem Cells, Cells, Cultured, Neurons (PMID 32733202)
